# XKR3
Organism: Homo sapiens
Identifier: Q5GH77
Protein name: XK-related protein 3

Regulation collected from pathway and interaction resources:
1. GATA3 (Trans-acting T-cell-specific transcription factor GATA-3) induces transcription of XKR3 [HTRI, HTRIdb, JASPAR, DoRothEA confidence C; PMID 19559773]

Intercellular roles and location: cell surface, plasma membrane, transmembrane, transporter